1-hexadecanoyl-2-(9Z-octadecenoyl)-sn-glycero-3-phosphoethanolamine + H2O = 1-hexadecanoyl-sn-glycero-3-phosphoethanolamine + (9Z)-octadecenoate + H(+)
Rhea reaction RHEA:40911

Left side:
- 1-hexadecanoyl-2-(9Z-octadecenoyl)-sn-glycero-3-phosphoethanolamine [1-hexadecanoyl-2-(9Z-octadecenoyl)-sn-glycero-3-phosphoethanolamine zwitterion]: CHEBI:73007; formula C39H76NO8P, charge 0; SMILES CCCCCCCC/C=C\CCCCCCCC(=O)O[C@H](COC(=O)CCCCCCCCCCCCCCC)COP(=O)([O-])OCC[NH3+]
- H2O [water]: CHEBI:15377; formula H2O, charge 0; SMILES O
Right side:
- 1-hexadecanoyl-sn-glycero-3-phosphoethanolamine [1-hexadecanoyl-sn-glycero-3-phosphoethanolamine zwitterion]: CHEBI:73004; formula C21H44NO7P, charge 0; SMILES CCCCCCCCCCCCCCCC(=O)OC[C@@H](O)COP(=O)([O-])OCC[NH3+]
- (9Z)-octadecenoate [oleate]: CHEBI:30823; formula C18H33O2, charge -1; SMILES CCCCCCCC/C=C\CCCCCCCC(=O)[O-]
- H(+) [hydron]: CHEBI:15378; formula H, charge 1; SMILES [H+]
Reaction SMILES (left to right): [H][C@@](COC(=O)CCCCCCCCCCCCCCC)(COP(=O)([O-])OCC[NH3+])OC(=O)CCCCCCC/C=C\CCCCCCCC.[H]O[H]>>CCCCCCCCCCCCCCCC(=O)OC[C@@H](O)COP(=O)([O-])OCC[NH3+].CCCCCCCC/C=C\CCCCCCCC(=O)[O-].[H+]
Status: approved, chemically balanced.
Specific form of: a 1,2-diacyl-sn-glycero-3-phosphoethanolamine + H2O = a 1-acyl-sn-glycero-3-phosphoethanolamine + a fatty acid + H(+) (RHEA:44604)

Enzymes curated in Swiss-Prot (16 proteins, 7 organisms):
- Homo sapiens (Human): PLA2G2A, Phospholipase A2, membrane associated (P14555; physiological direction left-to-right; experimental; PMID:10455175, PMID:10681567); PLB1, Phospholipase B1, membrane-associated (Q6P1J6; physiological direction left-to-right; by similarity); PLA2G2E, Group IIE secretory phospholipase A2 (Q9NZK7; physiological direction left-to-right; experimental; PMID:10681567); PLA2G2D, Group IID secretory phospholipase A2 (Q9UNK4; physiological direction left-to-right; experimental; PMID:10455175)
- Rattus norvegicus (Rat): Plb1, Phospholipase B1, membrane-associated (O54728; physiological direction left-to-right; experimental; PMID:9442064); Pla2g2a, Phospholipase A2, membrane associated (P14423; physiological direction left-to-right; experimental; PMID:3356705)
- Bos taurus (Bovine): PLA2G2A, Phospholipase A2, membrane associated (Q56JZ2; physiological direction left-to-right; by similarity)
- Cavia porcellus (Guinea pig): PLB1, Phospholipase B1, membrane-associated (O70320; physiological direction left-to-right; by similarity); PLA2G2A, Phospholipase A2, membrane associated (P47711; physiological direction left-to-right; by similarity)
- Monodelphis domestica (Gray short-tailed opossum): PLB1, Phospholipase B1, membrane-associated (Q06HQ7; physiological direction left-to-right; by similarity)
- Mus musculus (Mouse): Pla2g2a, Phospholipase A2, membrane associated (P31482; physiological direction left-to-right; by similarity); Plb1, Phospholipase B1, membrane-associated (Q3TTY0; physiological direction left-to-right; by similarity); Pla2g2e, Group IIE secretory phospholipase A2 (Q9QUL3; physiological direction left-to-right; by similarity); Pla2g2d, Group IID secretory phospholipase A2 (Q9WVF6; physiological direction left-to-right; by similarity)
- Oryctolagus cuniculus (Rabbit): PLA2G2A, Phospholipase A2, membrane associated (P14422; physiological direction left-to-right; by similarity); PLB1, Phospholipase B1, membrane-associated (Q05017; physiological direction left-to-right; by similarity)

Literature: PMID:10681567, PMID:9442064, PMID:10455175
